six2a (ZFIN:ZDB-GENE-010412-1)
Organism: Danio rerio
Type: Gene Ontology causal activity model

Annotated activities:
- six2a acts causally upstream of or within pronephros development [mutant phenotype: PMID 18305125]